Organism: Mus musculus
Specific function: Functions as carrier for hydrophobic molecules in body fluids. Essential for the solubility and activity of lipidated Wnt family members, including WNT1, WNT2B, WNT3, WNT3A, WNT5A, WNT7A, WNT7B, WNT8, WNT9A, WNT9B, WNT10A and WNT10B. Binds vitamin E. May transport vitamin E in body fluids under conditions where the lipoprotein system is not sufficient. May be involved in the transport of vitamin E across the blood-brain barrier.
Domains: Serum_albumin (PF00273)

Gene Ontology:
Biological process: vitamin transport; protein transport within extracellular region; protein stabilization
Cellular component: extracellular space; cytoplasm
Molecular function: vitamin E binding; zinc ion binding; fatty acid binding

References:
PMID 19159218, PMID 15489334, PMID 16141072, PMID 21183079, PMID 16944957, PMID 17330941, PMID 19046407, PMID 26902720

Protein: Afamin (gene AFM, UniProt O89020, HMDBP14624); also called Alpha-albumin, Alpha-Alb